Caption: Figure
Paper: cGMP signaling pathway that modulates NF-κB activation in innate immune responses. Hirotaka Kanoh, et al. iScience. 2021 Dec 17;24(12):103473. PMC8710550, AF1
Pathway figure: cGMP signaling pathway that modulates NFKB activation in innate immune responses
